MNXR201240: reaction in the MetaNetX namespace

Reaction: a 17beta-hydroxy steroid + NADP(+) = a 17-oxo steroid + NADPH
Not balanced or not checked.

The same reaction in each source database:
- Rhea 69284: a 17beta-hydroxy steroid + NADP(+) = a 17-oxo steroid + NADPH + H(+)
